# Tooth and nail syndrome
KEGG disease H00643
Also called: Witkop syndrome
Category: Congenital malformation

Witkop syndrome, also known as tooth and nail syndrome, is a form of ectodermal dysplasia manifested by hypodontia and nail dysplasia. Several teeth are congenitally missing and nails are spoon-shaped and easily broken. Mutations are identified in MSX1 gene.

Genes
  MSX1 (msh homeobox 1)

Parent group
  Ectodermal dysplasia

Classification
  Human diseases in ICD-11 classification > 20 Developmental anomalies > Multiple developmental anomalies or syndromes > LD27  Syndromes with skin or mucosal anomalies as a major feature

Cross-references
  ICD-11: LD27.0Y
  MeSH: C536736
  OMIM: 189500

References
  Jumlongras D et al. A nonsense mutation in MSX1 causes Witkop syndrome. Am J Hum Genet 69:67-74 (2001) doi:10.1086/321271
  Memarpour M and Shafiei F. Witkop tooth and nail syndrome: a report of three cases in a family. Pediatr Dermatol 28:281-5 (2011) doi:10.1111/j.1525-1470.2010.01198.x
  Devadas S et al. Witkop tooth and nail syndrome: a case report. Int J Paediatr Dent 15:364-9 (2005) doi:10.1111/j.1365-263X.2005.00647.x
